Poly [ADP-ribose] polymerase 4 (gene PARP4, UniProt Q9UKK3, HMDBP00924, locus 13q11); also called 193 kDa vault protein, PARP-4, PARP-related/IalphaI-related H5/proline-rich, PH5P, VPARP, Vault poly(ADP-ribose) polymerase, ADP-ribosyltransferase diphtheria toxin-like 4, ARTD4

Organism: Homo sapiens
EC: 2.4.2.-
Location: Nucleus; Cytoplasm; Cytoplasm; cytoskeleton; spindle
General function: Involved in NAD+ ADP-ribosyltransferase activity
Domains: BRCT (PF00533), PARP (PF00644), VIT (PF08487), VWA (PF00092)

Reactions:
NAD+(ADP-D-ribosyl)(n)-acceptor = Niacinamide + (ADP-D-ribosyl)(n + 1)-acceptor (experimental data)

Pathways:
Base excision repair (map03410)

Associated metabolites:
NAD; Niacinamide; NADH

Gene Ontology:
Biological process: DNA repair; response to drug; cell death; inflammatory response; transport; protein ADP-ribosylation
Cellular component: cytoplasm; nucleus; ribonucleoprotein complex; spindle microtubule
Component: cell part; intracellular
Function: catalytic activity; transferase activity; transferase activity, transferring glycosyl groups; transferase activity, transferring pentosyl groups; nad+ adp-ribosyltransferase activity
Molecular function: DNA binding; enzyme binding; NAD+ ADP-ribosyltransferase activity
Process: metabolic process; macromolecule metabolic process; macromolecule modification; protein modification process; post-translational protein modification; protein amino acid adp-ribosylation

References:
PMID 18669648, PMID 18187866, PMID 18220336, PMID 15057823, PMID 10477748, PMID 10644454, PMID 8724849, PMID 10100603, PMID 10551828